Kinetic measurements of one enzymatic reaction
Escherichia coli: GDP-L-fucose synthase (EC 1.1.1.271).
  reverse direction; rate law Michaelis-Menten; recombinant; pH 7, 37 °C; Km(NADH) 0.0001088 ± 9e-06 M, concentration(GDP-4-dehydro-D-rhamnose) 3e-05 M, kcat/Km(NADH) 5 ± 0.6667 M^-1 s^-1, Vmax 0.00011 ± 2e-05 mol s^-1 g^-1
Sus scrofa: GDP-L-fucose synthase (EC 1.1.1.271). Source: An epimerase-reductase in L-fucose synthesis (PMID 3338988).
  reverse direction; tissue thyroid gland; rate law Michaelis-Menten; pH 7, 37 °C; Km(GDP-4-dehydro-D-rhamnose) 1.4e-05 M, concentration(NADH) 0.0016 M, concentration(GDP-4-dehydro-D-rhamnose) 2.5e-07 to 8e-06 M
  reverse direction; tissue thyroid gland; rate law Michaelis-Menten; pH 7, 37 °C; concentration(GDP-4-dehydro-D-rhamnose) 4.25e-06 M, Km(NADH) 2.3e-05 M, concentration(NADH) 0 to 0.0001 M

Reaction: NAD+ + GDP-L-fucose <-> NADH + H+ + GDP-4-dehydro-D-rhamnose (SABIO-RK)
MetaNetX Reaction: MNXR146805